Regulon: NagQ regulon
Organism: Silicibacter pomeroyi DSS-3
Source: RegPrecise 3
Regulator type: Transcription factor
Regulation mode: repressor
Size: 10 genes in 2 operons
Method: comparative genomics reconstruction; positions are relative to the first gene's start codon
Biological process: N-acetylglucosamine utilization
Effector: N-acetylglucosamine
Regulator family: GntR/Others
Regulator locus tag: SPO1842
Regulog: NagQ - Rhodobacterales

Regulated operons:
- murQ-nagT-nagU-nagV-nagD-nagW. Site: AATACCTTTATAATACCT at -156 (score 0.2). Genes: murQ (SPO1840): N-acetylmuramic acid 6-phosphate etherase (EC 4.2.-.-); nagT (SPO1839): N-Acetyl-D-glucosamine ABC transport system, sugar-binding protein; nagU (SPO1838): N-Acetyl-D-glucosamine ABC transport system, permease protein 1; nagV (SPO1837): N-Acetyl-D-glucosamine ABC transport system, permease protein 2; nagD (SPO1836): Hypothetical oxidoreductase related to N-acetylglucosamine utilization; nagW (SPO1835): N-Acetyl-D-glucosamine ABC transport system ATP-binding protein.
- nagK-nagQ-nagB2-nagA. Site: AGGTATTATAAAGGTATT at -21 (score 5.4). Genes: nagK (SPO1841): N-acetylglucosamine kinase of eukaryotic type (EC 2.7.1.59); nagQ (SPO1842): Transcriptional regulator of N-Acetylglucosamine utilization, GntR family; nagB2 (SPO1843): Glucosamine-6-phosphate deaminase [isomerizing], alternative (EC 3.5.99.6); nagA (SPO1844): N-acetylglucosamine-6-phosphate deacetylase (EC 3.5.1.25).
